Caption: Working model of TOR and SnRK/CKIN family of kinases and their major functions in Chlamydomonas stress biology. Chlamydomonas rapamycin-sensitive TOR complex 1 (TORC1) consists of TOR, LST8 and RAPTOR. The inhibition of TORC1 by pharmacological means (rapamycin, AZD-8055 or Torin1) has enabled the studies of TOR pathway functions in Chlamydomonas, whereas the components of TORC2 have not been identified in photosynthetic organisms. When the conditions are conducive to growth (i.e., in the absence of abiotic stresses), the TORC1 complex promotes anabolic processes such as protein synthesis and therefore growth and represses stress-induced responses such as TAG synthesis and the induction of autophagy. TORC1 has also been shown to positively regulate the levels of inositol polyphosphates (InsPs), InsP7 and InsP8, to promote growth and inhibit TAG accumulation. Although the members of the SnRK and CKIN family of kinases in Chlamydomonas and microalgae are not well characterized to date, several studies have shown the functions of some members in the acclimation of cells to abiotic stresses, including the adjustment of reactive oxygen species (ROS), accumulation of TAG and sulfur (S) assimilation during sulfur deprivation. The relationships that are supported by experiments are shown in solid black lines, whereas the dotted grey lines with question marks represent the hypothesized regulatory links based on previous findings in other model organisms that require further studies in Chlamydomonas. The positive and negative regulatory relationships are represented by arrows and T-bars, respectively
Paper: Nitrogen-dependent coordination of cell cycle, quiescence and TAG accumulation in Chlamydomonas. Tomomi Takeuchi, et al. Biotechnol Biofuels. 2019;12:292. PMC6927116, F4
Pathway figure: Working model of TOR and SnRK/CKIN family of kinases and their major functions in Chlamydomonas stress biology
